Organism: Bos taurus
Type: enzyme
EC: 3.1.3.16
General function: Signal transduction mechanisms
Specific function: Enzyme with a broad specificity. Dephosphorylates PRKAA1 and PRKAA2. Inhibits TBK1-mediated antiviral signaling by dephosphorylating it at 'Ser-172'. Plays an important role in the termination of TNF-alpha-mediated NF-kappa-B activation through dephosphorylating and inactivating IKBKB/IKKB (By similarity).

Associated metabolites:
Magnesium; Manganese

Protein: Protein phosphatase 1B (gene PPM1B, UniProt O62830, BMDBP00468)